Relations of Homo sapiens SBF1P1 in Comparative Toxicogenomics Database, through Pathway Commons

SBF1P1 is affected by benzo[a]pyrene [PMID 27901495]; valproic acid [PMID 29154799].